5-phospho-alpha-D-ribose 1-diphosphate biosynthesis in Vibrio parahaemolyticus serotype O3:K6 (strain RIMD 2210633)

Class: Metabolic intermediate biosynthesis

Sub-pathway: 5-phospho-alpha-D-ribose 1-diphosphate from D-ribose 5-phosphate (route I)
Step 1 of 1: Ribose-phosphate pyrophosphokinase, gene prs (VP0739), UniProt Q87RN8, EC 2.7.6.1
  D-ribose 5-phosphate + ATP = 5-phospho-alpha-D-ribose 1-diphosphate + AMP + H(+) [RHEA:15609]
  Cofactors: Mg(2+)
  Location: Cytoplasm
  Evidence for the pathway: by sequence model
